Organism: Homo sapiens
EC: 2.3.1.225

## Reactions
Palmityl-CoA+protein-cysteine = S-palmitoyl protein + Coenzyme A (experimental data)

## Associated metabolites
Palmityl-CoA; Coenzyme A

## Gene Ontology
Cellular component: integral to membrane
Molecular function: metal ion binding; zinc ion binding; transferase activity, transferring acyl groups

Protein: Probable palmitoyltransferase ZDHHC24 (gene ZDHHC24, UniProt Q6UX98, HMDBP12024, locus 11q13.2); also called Zinc finger DHHC domain-containing protein 24, DHHC-24